Reaction: a nitrile + 2 H2O = NH4(+) + a carboxylate
Not balanced or not checked.
Compounds:
- a nitrile (MNXM728770; chebi:18379), CN*, charge 0, SMILES [*]C#N
- H2O (WATER; mnx:WATER), H2O, charge 0, SMILES [H]O[H]
- NH4(+) (MNXM729302; chebi:28938), H4N, charge 1, SMILES [H][N+]([H])([H])[H]
- a carboxylate (MNXM739611; chebi:29067), CO2*, charge -1, SMILES [*]C(=O)[O-]

The same reaction in each source database:
- Rhea: a nitrile + 2 H2O = a carboxylate + NH4(+)

Names: nitrilase
EC numbers: 3.5.5.1 (nitrilase)
Source identifiers: Rhea 21724
MetaNetX MNXR166163
